Organism: Saccharolobus islandicus (strain M.16.4 / Kamchatka #3) (Sulfolobus islandicus)

Sub-pathway: cob(II)yrinate a,c-diamide from sirohydrochlorin (anaerobic route)
Step 1 of 10: Sirohydrochlorin cobaltochelatase, gene cbiX (M164_1741), UniProt C4KID1, EC 4.99.1.3
  Co-sirohydrochlorin + 2 H(+) = sirohydrochlorin + Co(2+) [RHEA:15893]
  Function: Catalyzes the insertion of Co(2+) into sirohydrochlorin as part of the anaerobic pathway to cobalamin biosynthesis.
  Evidence for the pathway: by sequence model
Step 6 of 10: Cobalt-precorrin-5B C(1)-methyltransferase, gene cbiD (M164_0113), UniProt C4KJM9, EC 2.1.1.195
  Co-precorrin-5B + S-adenosyl-L-methionine = Co-precorrin-6A + S-adenosyl-L-homocysteine [RHEA:26285]
  Function: Catalyzes the methylation of C-1 in cobalt-precorrin-5B to form cobalt-precorrin-6A.
  Evidence for the pathway: by sequence model
Step 8 of 10: Probable cobalt-precorrin-6B C(15)-methyltransferase (decarboxylating), gene cbiT (M164_0112), UniProt C4KJM8, EC 2.1.1.196
  Co-precorrin-6B + S-adenosyl-L-methionine = Co-precorrin-7 + S-adenosyl-L-homocysteine + CO2 [RHEA:36067]
  Evidence for the pathway: by sequence model

Sub-pathway: adenosylcobalamin from cob(II)yrinate a,c-diamide
Step 7 of 7: Adenosylcobinamide-GDP ribazoletransferase, gene cobS (M164_2136), UniProt C4KJU4, EC 2.7.8.26
  alpha-ribazole + adenosylcob(III)inamide-GDP = adenosylcob(III)alamin + GMP + H(+) [RHEA:16049]
  alpha-ribazole 5'-phosphate + adenosylcob(III)inamide-GDP = adenosylcob(III)alamin 5'-phosphate + GMP + H(+) [RHEA:23560]
  Cofactors: Mg(2+)
  Location: Cell membrane; Multi-pass membrane protein
  Function: Joins adenosylcobinamide-GDP and alpha-ribazole to generate adenosylcobalamin (Ado-cobalamin). Also synthesizes adenosylcobalamin 5'-phosphate from adenosylcobinamide-GDP and alpha-ribazole 5'-phosphate.
  Evidence for the pathway: by sequence model

Pathway: adenosylcobalamin biosynthesis (cofactor biosynthesis) in Saccharolobus islandicus (strain M.16.4 / Kamchatka #3) (Sulfolobus islandicus).
